STXBP5: innate immunity interactions
Curated in InnateDB. Organism: Homo sapiens.

- Complex of 4 interactors (physical association). anti bait coimmunoprecipitation, blood platelet, PMID 25244094
- Complex of 5 interactors (physical association). anti bait coimmunoprecipitation, blood platelet, PMID 25244094
- STXBP2 interacts with STXBP5 (physical association). anti bait coimmunoprecipitation, blood platelet, PMID 25244094